TNFRSF1A: innate immunity interactions
Curated in InnateDB. Organism: Homo sapiens.

- BIRC2 interacts with TNFRSF1A (physical association). affinity chromatography technology, PMID 8943045; affinity chromatography technology, PMID 19815541; affinity chromatography technology, PMID 18022363; coimmunoprecipitation, monocyte, histiocytic lymphoma cell, PMID 23815148
- Complex of 3 interactors (physical association). anti tag coimmunoprecipitation, T cell, T-lymphoblastic leukemia cell line, PMID 15707590
- Complex of 3 interactors (physical association). anti tag coimmunoprecipitation, fibroblast, embryonic kidney cell line, PMID 24323043
- Complex of 3 interactors (physical association). anti tag coimmunoprecipitation, kidney cell line, PMID 15707590
- Complex of 3 interactors (physical interaction). coimmunoprecipitation, endothelial cell, umbilical vein endothelial cell line, PMID 16407280
- Complex of 4 interactors (physical association). coimmunoprecipitation, fibroblast, PMID 15357952
- Complex of 5 interactors (physical association). anti tag coimmunoprecipitation, epithelial cell, connective tissue, PMID 12887920
- Complex of 5 interactors (physical association). coimmunoprecipitation, monocyte, histiocytic lymphoma cell, PMID 15357952
- Complex of 6 interactors (physical association). anti tag coimmunoprecipitation, epithelial cell, connective tissue, PMID 12887920
- IKBKG physically interacts with TNFRSF1A (physical interaction). anti tag coimmunoprecipitation, epithelial cell, cervical cancer cell line, PMID 10755617
- JAK1 physically interacts with TNFRSF1A (physical interaction). coimmunoprecipitation, T cell, T-lymphocyte cell line, PMID 15173123; pull down, PMID 9510175
- LTA physically interacts with TNFRSF1A (physical interaction). x-ray crystallography, PMID 8387891; coimmunoprecipitation, T cell, PMID 8171323; x-ray crystallography, PMID 8381494; pull down, PMID 8288897; pull down, PMID 1310388; pull down, PMID 8182064
- Phosphorylation of TNFRSF1A by PRKCD (phosphorylation; PRKCD as enzyme, TNFRSF1A as enzyme target). in-gel kinase assay, neutrophil, blood, PMID 11078718
- RIPK1 interacts with TNFRSF1A (physical association). two hybrid, PMID 7538908; affinity chromatography technology, PMID 16968706; affinity chromatography technology, PMID 8612133; affinity chromatography technology, PMID 8985253; affinity chromatography technology, PMID 18939944; affinity chromatography technology, PMID 18724939; affinity chromatography technology, PMID 18621737; affinity chromatography technology, PMID 21737329; affinity chromatography technology, PMID 21113135; affinity chromatography technology, PMID 20448643; affinity chromatography technology, PMID 22179575; affinity chromatography technology, PMID 19773432; affinity chromatography technology, PMID 20825417; affinity chromatography technology, PMID 19815541; affinity chromatography technology, PMID 11002422; affinity chromatography technology, PMID 22848449; affinity chromatography technology, PMID 22733818; affinity chromatography technology, PMID 16115877; affinity chromatography technology, PMID 21331078; affinity chromatography technology, PMID 18022363; affinity chromatography technology, PMID 16611992; affinity chromatography technology, PMID 18949366; coimmunoprecipitation, monocyte, histiocytic lymphoma cell, PMID 23815148; affinity chromatography technology, PMID 24130170; anti bait coimmunoprecipitation, mononuclear cell, peripheral blood, PMID 26642243
- TNF interacts with TNFRSF1A (physical association). anti tag coimmunoprecipitation, embryonic kidney cell line, PMID 2158863; solid phase assay, PMID 7852363; surface plasmon resonance, PMID 11448951; pull down, epithelial cell, cervical cancer cell line, PMID 19287455; affinity chromatography technology, PMID 15485837; affinity chromatography technology, PMID 12753742; affinity chromatography technology, PMID 12887920; affinity chromatography technology, PMID 14743216; affinity chromatography technology, PMID 23032187; affinity chromatography technology, PMID 22675546; tandem affinity purification, PMID 14743216; proximity ligation assay, PMID 25241761; affinity chromatography technology, PMID 23746843; affinity chromatography technology, PMID 24726327; affinity chromatography technology, PMID 24980434
- TNFAIP3 interacts with TNFRSF1A (physical association). affinity chromatography technology, PMID 20448643; anti bait coimmunoprecipitation, mononuclear cell, peripheral blood, PMID 26642243
- TNFRSF1A interacts with Bre (physical association). two hybrid, PMID 9737713; pull down, PMID 9737713; anti tag coimmunoprecipitation, embryonic kidney cell line, PMID 9737713
- TNFRSF1A interacts with CHUK (physical association). affinity chromatography technology, PMID 21724995; affinity chromatography technology, PMID 18949366; coimmunoprecipitation, monocyte, histiocytic lymphoma cell, PMID 23815148
- TNFRSF1A interacts with Cebpa (physical association; Cebpa dna, TNFRSF1A dna). chromatin immunoprecipitation assay, epithelial cell, cervical cancer cell line, PMID 20861254
- TNFRSF1A interacts with Cebpb (physical association; TNFRSF1A dna). chromatin immunoprecipitation assay, epithelial cell, cervical cancer cell line, PMID 20861254
- TNFRSF1A interacts with IKBKB (physical association). affinity chromatography technology, PMID 10755617; affinity chromatography technology, PMID 11821416; affinity chromatography technology, PMID 21331078; affinity chromatography technology, PMID 21724995; affinity chromatography technology, PMID 18949366; coimmunoprecipitation, monocyte, histiocytic lymphoma cell, PMID 23815148; proximity ligation assay, PMID 25241761
- TNFRSF1A interacts with MAPKAP1 (physical association). coimmunoprecipitation, epithelial cell, cervical cancer cell line, PMID 18687895
- TNFRSF1A interacts with RALBP1 (physical association). coimmunoprecipitation, kidney cell line, PMID 16115877; coimmunoprecipitation, PMID 15247912
- TNFRSF1A physically interacts with ARFGEF2 (physical interaction). coimmunoprecipitation, epithelial cell, umbilical vein endothelial cell line, PMID 17276987
- TNFRSF1A physically interacts with AZI2 (physical interaction). coimmunoprecipitation, monocyte, histiocytic lymphoma cell, PMID 15485837
- TNFRSF1A physically interacts with BRE (physical interaction). anti tag coimmunoprecipitation, epithelial cell, cervical cancer cell line, PMID 15465831
- TNFRSF1A physically interacts with CHUK (physical interaction). coimmunoprecipitation, epithelial cell, cervical cancer cell line, PMID 10755617; coimmunoprecipitation, T cell, T-lymphocyte cell line, PMID 10795740; enzymatic study, PMID 21724995
- TNFRSF1A physically interacts with DAB2IP (physical interaction). coimmunoprecipitation, endothelial cell, EAhy 926 cell, PMID 15310755; anti tag coimmunoprecipitation, endothelial cell, aorta, PMID 15310755
- TNFRSF1A physically interacts with ERAP1 (physical interaction). coimmunoprecipitation, endothelial cell, umbilical vein endothelial cell line, PMID 18445477; two hybrid, PMID 12189246
- TNFRSF1A physically interacts with IKBKB (physical interaction). coimmunoprecipitation, epithelial cell, cervical cancer cell line, PMID 10755617; enzymatic study, PMID 11002417; enzymatic study, PMID 21724995; pull down, PMID 21724995
- TNFRSF1A physically interacts with JAK2 (physical interaction). coimmunoprecipitation, epithelial cell, breast adenocarcinoma cell line, PMID 18606683; pull down, PMID 9510175
- TNFRSF1A physically interacts with MAP3K7 (physical interaction). coimmunoprecipitation, kidney cell line, PMID 16115877
- TNFRSF1A physically interacts with PRKCB (physical interaction). coimmunoprecipitation, neutrophil, blood, PMID 11078718
- TNFRSF1A physically interacts with PRKCD (physical interaction). coimmunoprecipitation, neutrophil, blood, PMID 11078718; coimmunoprecipitation, neutrophil, blood, PMID 15115707; enzymatic study, PMID 11078718
- TNFRSF1A physically interacts with RIPK1 (physical interaction). coimmunoprecipitation, kidney cell line, PMID 10356400; coimmunoprecipitation, neutrophil, blood, PMID 15115707; gst pull down, T cell, T-lymphocyte cell line, PMID 12721308; coimmunoprecipitation, T cell, T-lymphocyte cell line, PMID 10795740
- TNFRSF1A physically interacts with SH3KBP1 (physical interaction). anti tag coimmunoprecipitation, T cell, T-lymphoblastic leukemia cell line, PMID 15707590
- TNFRSF1A physically interacts with SQSTM1 (physical interaction). coimmunoprecipitation, kidney cell line, PMID 10356400
- TNFRSF1A physically interacts with SRC (physical interaction). coimmunoprecipitation, epithelial cell, breast adenocarcinoma cell line, PMID 18606683; enzymatic study, PMID 9237663
- TNFRSF1A physically interacts with TNF (physical interaction). tandem affinity purification, embryonic kidney cell line, PMID 14743216; coimmunoprecipitation, monocyte, histiocytic lymphoma cell, PMID 2848815; pull down, PMID 22099304; far western blotting, PMID 7852363; biochemical, PMID 2170974; affinity chromatography technology, PMID 2158863; surface plasmon resonance, PMID 24070898; anti bait coimmunoprecipitation, PMID 2848815; far western blotting, PMID 2170559; pull down, PMID 8288897; pull down, PMID 9568681; pull down, PMID 1310388; pull down, PMID 8182064; surface plasmon resonance, PMID 22801493; pull down, PMID 23955153; pull down, PMID 20080539
- TNFRSF1A physically interacts with TRAF2 (physical interaction). coimmunoprecipitation, epithelial cell, cervical cancer cell line, PMID 15743837; coimmunoprecipitation, neutrophil, blood, PMID 15115707; gst pull down, T cell, T-lymphocyte cell line, PMID 12721308; coimmunoprecipitation, T cell, T-lymphocyte cell line, PMID 10795740
- TRADD physically interacts with TNFRSF1A (physical interaction). pull down, PMID 8621670; coimmunoprecipitation, T cell, T-lymphocyte cell line, PMID 15173123; coimmunoprecipitation, neutrophil, blood, PMID 15115707; unspecified method, PMID 9916731; coimmunoprecipitation, PMID 11684708; gst pull down, T cell, T-lymphocyte cell line, PMID 12721308; coimmunoprecipitation, epithelial cell, cervical cancer cell line, PMID 15465831; coimmunoprecipitation, endothelial cell, EAhy 926 cell, PMID 15310755; coimmunoprecipitation, T cell, T-lymphocyte cell line, PMID 10795740; two hybrid, PMID 8565075; coimmunoprecipitation, PMID 15247912; two hybrid, PMID 7758105; affinity chromatography technology, PMID 11226577
- TRAF2 interacts with TNFRSF1A (physical association). affinity chromatography technology, PMID 8612133; affinity chromatography technology, PMID 8565075; affinity chromatography technology, PMID 8943045; affinity chromatography technology, PMID 22179575; affinity chromatography technology, PMID 19815541; affinity chromatography technology, PMID 20448643; affinity chromatography technology, PMID 20333651; affinity chromatography technology, PMID 11821416; affinity chromatography technology, PMID 15743837; affinity chromatography technology, PMID 18776134; affinity chromatography technology, PMID 16611992; affinity chromatography technology, PMID 18022363; proximity ligation assay, PMID 25241761; affinity chromatography technology, PMID 24735611; anti bait coimmunoprecipitation, mononuclear cell, peripheral blood, PMID 26642243